SLCO4A1
Organism: Homo sapiens
Identifier: Q96BD0
Protein name: Solute carrier organic anion transporter family member 4A1

Regulation collected from pathway and interaction resources:
- Transcription factors without a cited paper, each regulates transcription of SLCO4A1: E2F4 [PAZAR, RegNetwork, TRED, DoRothEA confidence A]

Intercellular roles and location: cell surface, plasma membrane, plasma membrane transmembrane, receptor, transmembrane, transporter